Organism: Saccharomyces cerevisiae S288C
EC: 5.4.99.28, 3.5.4.26
Location: Cytoplasm
General function: Involved in zinc ion binding
Specific function: Involved in riboflavin biosynthesis. Converts 2,5- diamino-6-(ribosylamino)-4(3H)-pyrimidinone 5'-phosphate into 5- amino-6-(ribosylamino)-2,4(1H,3H)-pyrimidinedione 5'-phosphate

## Reactions
2,5-Diamino-6-(1-D-ribitylamino)pyrimidin-4(3H)-one 5'-phosphate => 5-Amino-2,6-dioxy-4-(5'-phospho-D-ribitylamino)pyrimidine
2,5-Diamino-6-(5-phosphono)ribitylamino-4(3H)-pyrimidinone + water + hydron => 5-Amino-6-(5'-phosphoribitylamino)uracil + Ammonium

## Pathways
Riboflavin metabolism (PW002443); Riboflavin metabolism (ec00740)

## Metabolites
Ammonia; 2,5-Diamino-4-hydroxy-6-(5-phosphoribosylamino)pyrimidine; 5-Amino-6-(5'-phosphoribosylamino)uracil; Ammonium; 2,5-Diamino-6-(5-phosphono)ribitylamino-4(3H)-pyrimidinone; 5-Amino-6-(5-phospho-D-ribitylamino)uracil; hydron; water; 2,5-Diamino-6-(1-D-ribitylamino)pyrimidin-4(3H)-one 5'-phosphate; 5-Amino-2,6-dioxy-4-(5'-phospho-D-ribitylamino)pyrimidine

## Gene Ontology
Function: metal ion binding; transition metal ion binding; zinc ion binding; hydrolase activity; isomerase activity; intramolecular transferase activity; nucleic acid binding; pseudouridine synthase activity; catalytic activity; RNA binding; binding; ion binding; cation binding
Process: metabolic process; macromolecule metabolic process; RNA modification; pseudouridine synthesis; cellular macromolecule metabolic process; RNA metabolic process

## References
PMID 9178509, PMID 9169874, PMID 11947306, PMID 4555411, PMID 14562106, PMID 15466869

Protein: Bifunctional protein RIB2 (RIB2, YOL066C, UniProt Q12362); also called tRNA pseudouridine synthase 8, cytoplasmic, tRNA pseudouridylate synthase 8, tRNA-uridine isomerase 8, Diaminohydroxyphosphoribosylaminopyrimidine deaminase, DRAP deaminase, Riboflavin-specific deaminase